A KEGG BRITE hierarchy (part 5 of 34)

## 1. Oxidoreductase reactions
      R06419 Pulegone + NADPH + H+  (-)-Menthone + NADP+
      R06420 Pulegone + NADPH + H+  (+)-Isomenthone + NADP+
    1.3.1.82
      R06417 (-)-Isopiperitenone + NADPH + H+  (+)-cis-Isopulegone + NADP+
    1.3.1.83
      R02063 Geranylgeranyl diphosphate + 3 H+ + 3 NADPH  Phytyl diphosphate + 3 NADP+
    1.3.1.84
      R00919 Propanoyl-CoA + NADP+  Propenoyl-CoA + NADPH + H+
    1.3.1.85
      R09291 (2S)-Ethylmalonyl-CoA + NADP+  Crotonoyl-CoA + CO2 + NADPH + H+
    1.3.1.86
      R09738 Butanoyl-CoA + NADP+  Crotonoyl-CoA + NADPH + H+
    1.3.1.87
      R06784 cis-3-(Carboxy-ethyl)-3,5-cyclo-hexadiene-1,2-diol + NAD+  3-(2,3-Dihydroxyphenyl)propanoate + NADH + H+
      R06785 cis-3-(3-Carboxyethenyl)-3,5-cyclohexadiene-1,2-diol + NAD+  trans-2,3-Dihydroxycinnamate + NADH + H+
    1.3.1.92
      R10075 (11R)-Dihydroartemisinic aldehyde + NADP+  Artemisinic aldehyde + NADPH + H+
    1.3.1.93
      R10828 Very-long-chain acyl-CoA + NADP+  Very-long-chain trans-2,3-dehydroacyl-CoA + NADPH + H+
      R07761 (2E)-Octadecenoyl-CoA + NADPH + H+  Stearoyl-CoA + NADP+
      R09449 trans-2,3-Dehydroacyl-CoA + NADPH + H+  Long-chain acyl-CoA + NADP+
    1.3.1.94
      R13444 Dolichal + NADP+  ditrans,polycis-Polyprenal + NADPH + H+
    1.3.1.95
      R10161 Propanoyl-CoA + NAD+  Propenoyl-CoA + NADH + H+
    1.3.1.96
      R02872 Presqualene diphosphate + NADPH + H+  Diphosphate + Squalene + NADP+
    1.3.1.97
      R10194 C30 Botryococcene + NADP+ + Diphosphate  Presqualene diphosphate + NADPH + H+
    1.3.1.98
      R03192 UDP-N-acetylmuramate + NADP+  UDP-N-acetyl-3-(1-carboxyvinyl)-D-glucosamine + NADPH + H+
      R03191 UDP-N-acetylmuramate + NAD+  UDP-N-acetyl-3-(1-carboxyvinyl)-D-glucosamine + NADH + H+
    1.3.1.100
      R12090 Dihydrochanoclavine-I aldehyde + NADP+  Chanoclavine-I aldehyde + NADPH + H+
    1.3.1.101
      R10325 2,3-Bis-(O-phytanyl)-sn-glycerol 1-phosphate + 8 NAD+  2,3-Bis-(O-geranylgeranyl)-sn-glycerol 1-phosphate + 8 NADH + 8 H+
      R10326 2,3-Bis-(O-phytanyl)-sn-glycerol 1-phosphate + 8 NADP+  2,3-Bis-(O-geranylgeranyl)-sn-glycerol 1-phosphate + 8 NADPH + 8 H+
    1.3.1.102
      R07350 n-Alkanal + NADP+  Alk-2-enal + NADPH + H+
    1.3.1.103
      R10418 (S)-2-Chloropropanoate + NADP+  2-Chloroacrylate + NADPH + H+
    1.3.1.104
      R01404 Acyl-[acyl-carrier protein] + NADP+  trans-2,3-Dehydroacyl-[acyl-carrier protein] + NADPH + H+
      R04430 Butyryl-[acp] + NADP+  But-2-enoyl-[acyl-carrier protein] + NADPH + H+
      R04725 Dodecanoyl-[acyl-carrier protein] + NADP+  trans-Dodec-2-enoyl-[acp] + NADPH + H+
      R04956 Hexanoyl-[acp] + NADP+  trans-Hex-2-enoyl-[acp] + NADPH + H+
      R04959 Octanoyl-[acp] + NADP+  trans-Oct-2-enoyl-[acp] + NADPH + H+
      R04962 Decanoyl-[acp] + NADP+  trans-Dec-2-enoyl-[acp] + NADPH + H+
      R04967 Tetradecanoyl-[acp] + NADP+  trans-Tetradec-2-enoyl-[acp] + NADPH + H+
      R04970 Hexadecanoyl-[acp] + NADP+  trans-Hexadec-2-enoyl-[acp] + NADPH + H+
    1.3.1.105
      R10593 4-Hydroxy-2,5-dimethylfuran-3(2H)-one + NADP+  4-Hydroxy-5-methyl-2-methylenefuran-3(2H)-one + NADPH + H+
    1.3.1.106
      R05812 Cobalt-precorrin 6 + NADH + H+  Cobalt-dihydro-precorrin 6 + NAD+
    1.3.1.107
      R10798 Dihydrosanguinarine + NAD+  Sanguinarine + NADH + H+
      R10799 Dihydrosanguinarine + NADP+  Sanguinarine + NADPH + H+
      R10800 Dihydrochelirubine + NAD+  Chelirubine + NADH + H+
      R10801 Dihydrochelirubine + NADP+  Chelirubine + NADPH + H+
    1.3.1.108
      R11674 Dihydrocaffeoyl-CoA + 2 NAD+ + 2 Reduced ferredoxin  Caffeoyl-CoA + 2 NADH + 2 Oxidized ferredoxin
    1.3.1.109
      R11675 Butanoyl-CoA + 2 NAD+ + 2 Reduced ferredoxin  Crotonoyl-CoA + 2 NADH + 2 Oxidized ferredoxin
    1.3.1.111
      R11226 Bacteriochlorophyll a + 3 NADP+  Geranylgeranyl bacteriochlorophyllide a + 3 NADPH + 3 H+
      R11518 Geranylgeranyl bacteriochlorophyllide b + 3 NADPH + 3 H+  Bacteriochlorophyll b + 3 NADP+
    1.3.1.112
      R11426 (2S,3R)-Flavan-3-ol + 2 NADP+  Anthocyanidin with a 3-hydroxy group + 2 NADPH + H+
      R11427 (2S,3S)-Flavan-3-ol + 2 NADP+  Anthocyanidin with a 3-hydroxy group + 2 NADPH + H+
    1.3.1.113
      R11927 [(3S,4R)-4-Alkanoyl-5-oxooxolan-3-yl]methyl phosphate + NADP+  (4-Alkanoyl-5-oxo-2,5-dihydrofuran-3-yl)methyl phosphate + NADPH + H+
    1.3.1.114
      R12105 3-Oxocholan-24-oyl-CoA + NAD+  3-Oxochol-4-en-24-oyl-CoA + NADH + H+
      R12106 3-Oxochol-4-en-24-oyl-CoA + NAD+  3-Oxochola-4,6-dien-24-oyl-CoA + NADH + H+
      R12107 12alpha-Hydroxy-3-oxocholan-24-oyl-CoA + NAD+  12alpha-Hydroxy-3-oxochol-4-en-24-oyl-CoA + NADH + H+
      R12108 12alpha-Hydroxy-3-oxochol-4-en-24-oyl-CoA + NAD+  12alpha-Hydroxy-3-oxochola-4,6-dien-24-oyl-CoA + NADH + H+
    1.3.1.115
      R12109 7alpha,12alpha-Dihydroxy-3-oxochol-24-oyl-CoA + NAD+  7alpha,12alpha-Dihydroxy-3-oxochol-4-en-24-oyl-CoA + NADH + H+
      R12110 7alpha-Hydroxy-3-oxochol-24-oyl-CoA + NAD+  7alpha-Hydroxy-3-oxochol-4-en-24-oyl-CoA + NADH + H+
    1.3.1.116
      R12111 7beta-Hydroxy-3-oxochol-24-oyl-CoA + NAD+  7beta-Hydroxy-3-oxochol-4-en-24-oyl-CoA + NADH + H+
    1.3.1.117
      R12112 Dihydro-4-coumaroyl-CoA + NADP+  p-Coumaroyl-CoA + NADPH + H+
      R12113 Dihydroferuloyl-CoA + NADP+  Feruloyl-CoA + NADPH + H+
    1.3.1.118
      R12236 Meromycolyl-[acyl-carrier protein] + NAD+  trans-Delta2-Meromycolyl-[acyl-carrier protein] + NADH + H+
      R13261 Long-chain acyl-[acyl-carrier protein] + NAD+  Long-chain trans-2-enoyl-[acyl-carrier protein] + NADH + H+
      R13265 Very-long-chain acyl-[acyl-carrier protein] + NAD+  Very-long-chain trans-2-enoyl-[acyl-carrier protein] + NADH + H+
      R13269 Ultra-long-chain mono-unsaturated acyl-[acyl-carrier protein] + NAD+  Ultra-long-chain mono-unsaturated trans-2-enoyl-[acyl-carrier protein] + NADH + H+
      R13273 Ultra-long-chain di-unsaturated acyl-[acyl-carrier protein] + NAD+  Ultra-long-chain di-unsaturated trans-2-enoyl-[acyl-carrier protein] + NADH + H+
    1.3.1.119
      R06857 3-Chloro-cis-1,2-dihydroxycyclohexa-3,5-diene + NAD+  3-Chlorocatechol + NADH + H+
      R05397 3,6-Dichloro-cis-1,2-dihydroxycyclohexa-3,5-diene + NAD+  3,6-Dichlorocatechol + NADH + H+
      R06832 3,4,6-Trichloro-cis-1,2-dihydroxycyclohexa-3,5-diene + NAD+  3,4,6-Trichlorocatechol + NADH + H+
    1.3.1.120
      R12453 Cyclohexane-1-carbonyl-CoA + NADP+  Cyclohex-1-ene-1-carbonyl-CoA + NADPH + H+
    1.3.1.121
      R12523 4-Amino-4-deoxyprephenate + NAD+  3-(4-Aminophenyl)pyruvate + NADH + CO2 + H+
    1.3.1.122
      R12517 (6E)-8-Oxogeranial + NADH + H+  (S)-8-Oxocitronellyl enol + NAD+
      R12518 (6E)-8-Oxogeranial + NADPH + H+  (S)-8-Oxocitronellyl enol + NADP+
    1.3.1.123
      R12519 (6E)-8-Oxogeranial + NADPH + H+  (R)-8-Oxocitronellyl enol + NADP+
    1.3.1.124
      R12629 (3E)-3-Enoyl-CoA + NADP+  (2E,4E)-2,4-Dienoyl-CoA + NADPH + H+
      R12630 (3E)-3-Enoyl-CoA + NADP+  (2E,4Z)-2,4-Dienoyl-CoA + NADPH + H+
    1.3.1.125
      R13136 Propanoate + NAD+  Acrylic acid + NADH + H+
    1.3.1.126
      R13233 2-epi-5-epi-Valiolone + NAD+  Demethylgadusol + NADH + H+
    1.3.1.128
      R13345 Dihydroprecondylocarpine acetate + NADP+  Precondylocarpine acetate + NADPH + H+
      R13376 Dihydroprecondylocarpine acetate  Dehydrosecodine + Acetate
      R13445 Dehydrosecodine + Acetate + NADP+  Precondylocarpine acetate + NADPH + H+
    1.3.1.129
      R13635 2-Carboxyacyl-CoA + NADP+  trans-2,3-Dehydroacyl-CoA + NADPH + CO2 + H+
    1.3.1.-
      R00919 Propanoyl-CoA + NADP+  Propenoyl-CoA + NADPH + H+
      R01404 Acyl-[acyl-carrier protein] + NADP+  trans-2,3-Dehydroacyl-[acyl-carrier protein] + NADPH + H+
      R04430 Butyryl-[acp] + NADP+  But-2-enoyl-[acyl-carrier protein] + NADPH + H+
      R04725 Dodecanoyl-[acyl-carrier protein] + NADP+  trans-Dodec-2-enoyl-[acp] + NADPH + H+
      R04910 5-(3'-Carboxy-3'-oxopropenyl)-4,6-dihydroxypicolinate + NADPH + H+  5-(3'-Carboxy-3'-oxopropyl)-4,6-dihydroxypicolinate + NADP+
      R04956 Hexanoyl-[acp] + NADP+  trans-Hex-2-enoyl-[acp] + NADPH + H+
      R04959 Octanoyl-[acp] + NADP+  trans-Oct-2-enoyl-[acp] + NADPH + H+
      R04962 Decanoyl-[acp] + NADP+  trans-Dec-2-enoyl-[acp] + NADPH + H+
      R04967 Tetradecanoyl-[acp] + NADP+  trans-Tetradec-2-enoyl-[acp] + NADPH + H+
      R04970 Hexadecanoyl-[acp] + NADP+  trans-Hexadec-2-enoyl-[acp] + NADPH + H+
      R05243 2,5-Dichloro-2,5-cyclohexadiene-1,4-diol + NAD+  2,5-Dichlorohydroquinone + NADH + H+
      R05309 1,6-Dihydroxy-5-methylcyclohexa-2,4-dienecarboxylate + NAD+  2,3-Dihydroxytoluene + CO2 + NADH + H+
      R05395 cis-2,3-Dihydrodiol 1,1,1-trichloro-2,2-bis(4'-chlorophenyl)ethane + NAD+  2,3-Dihydroxy-1,1,1-trichloro-2,2-bis(4'-chlorophenyl)ethane + NADH + H+
      R05396 cis-2,3-Dihydrodiol 1,1,1-trichloro-2,2-bis(4'-chlorophenyl)ethane + NADP+  2,3-Dihydroxy-1,1,1-trichloro-2,2-bis(4'-chlorophenyl)ethane + NADPH + H+
      R07488 Isofucosterol + NADPH + H+  beta-Sitosterol + NADP+
      R07493 24-Methylenecholesterol + NADPH + H+  Campesterol + NADP+
      R07765 (2E)-Octadecenoyl-[acp] + NADH + H+  Octadecanoyl-[acyl-carrier protein] + NAD+
      R07804 (+)-(3S,4R)-cis-3,4-Dihydroxy-3,4-dihydrofluorene  3,4-Dihydroxyfluorene + 2 H+
      R08105 4-Fluorocyclohexadiene-cis,cis-1,2-diol + NAD+  4-Fluorocatechol + NADH + H+
      R08122 2-Fluorocyclohexadiene-cis,cis-1,2-diol-1-carboxylate  Catechol
      R08123 6-Fluorocyclohexadiene-cis,cis-1,2-diol-1-carboxylate  3-Fluorocatechol
      R08754 Geranylgeranyl diphosphate + NADPH + H+  Dihydrogeranylgeranyl diphosphate + NADP+
      R08755 Dihydrogeranylgeranyl diphosphate + NADPH + H+  Tetrahydrogeranylgeranyl diphosphate + NADP+
      R08756 Tetrahydrogeranylgeranyl diphosphate + NADPH + H+  Phytyl diphosphate + NADP+
      R09132 cis-Chlorobenzene dihydrodiol + NAD+  Tetrachlorocatechol + NADH + H+
      R09133 cis-Chlorobenzene dihydrodiol + NADP+  Tetrachlorocatechol + NADPH + H+
      R09213 4,6-Dichloro-3-methyl-cis-1,2-dihydroxycyclohexa-3,5-diene + NAD+  4,6-Dichloro-3-methylcatechol + NADH + H+
      R09228 Phthalate 3,4-cis-dihydrodiol + NAD+  3,4-Dihydroxyphthalate + NADH + H+
      R11096 24-Methylenecholesterol + NADPH + H+  24-epi-Campesterol + NADP+
      R12025 cis-3-[2,2-Dichloro-1-(4-chlorophenyl)vinyl]-6-chlorocyclohexa-3,5-diene-1,2-diol + NAD+  1,1-Dichloro-2-(dihydroxy-4'-chlorophenyl)-2-(4'-chlorophenyl)ethylene + NADH + H+
      R12141 9-Hydroxy-12-oxo-10(E),15(Z)-octadecadienoic acid + NADPH + H+  9-Hydroxy-12-oxo-15(Z)-octadecenoic acid + NADP+
      R13054 Daidzein + NADPH + H+  (R)-Dihydrodaidzein + NADP+
  1.3.2 With a cytochrome as acceptor
    1.3.2.3
      R00640 L-Galactono-1,4-lactone + 2 Ferricytochrome c  Ascorbate + 2 Ferrocytochrome c + 2 H+
      R07679 Ascorbate + 2 Ferricytochrome c  Dehydroascorbate + 2 Ferrocytochrome c + 2 H+
      R12144 L-Galactono-1,4-lactone + 4 Ferricytochrome c  Dehydroascorbate + 4 Ferrocytochrome c + 4 H+
    1.3.2.4
      R13137 Succinate + 2 Ferricytochrome c  Fumarate + 2 Ferrocytochrome c
  1.3.3 With oxygen as acceptor
    1.3.3.3
      R03220 Coproporphyrinogen III + Oxygen  Protoporphyrinogen IX + 2 CO2 + 2 H2O
    1.3.3.4
      R03222 Protoporphyrinogen IX + 3 Oxygen  Protoporphyrin + 3 Hydrogen peroxide
    1.3.3.5
      R02394 2 Bilirubin + Oxygen  2 Biliverdin + 2 H2O
    1.3.3.6
      R00388 Acyl-CoA + Oxygen  trans-2,3-Dehydroacyl-CoA + Hydrogen peroxide
      R01175 Butanoyl-CoA + FAD  FADH2 + Crotonoyl-CoA
      R01279 Palmitoyl-CoA + FAD  trans-Hexadec-2-enoyl-CoA + FADH2
      R03777 Octanoyl-CoA + FAD  trans-Oct-2-enoyl-CoA + FADH2
      R03857 Lauroyl-CoA + FAD  2-trans-Dodecenoyl-CoA + FADH2
      R03990 Tetradecanoyl-CoA + FAD  trans-Tetradec-2-enoyl-CoA + FADH2
      R04751 Hexanoyl-CoA + FAD  trans-Hex-2-enoyl-CoA + FADH2
      R04754 Decanoyl-CoA + FAD  trans-Dec-2-enoyl-CoA + FADH2
      R07888 OPC8-CoA + FAD  trans-2-Enoyl-OPC8-CoA + FADH2
      R07892 OPC6-CoA + FAD  trans-2-Enoyl-OPC6-CoA + FADH2
      R07896 OPC4-CoA + FAD  trans-2-Enoyl-OPC4-CoA + FADH2
      R07934 (6Z,9Z,12Z,15Z,18Z,21Z)-Tetracosahexaenoyl-CoA + Oxygen  (2E,6Z,9Z,12Z,15Z,18Z,21Z)-Tetracosaheptaenoyl-CoA + Hydrogen peroxide
      R07950 (6Z,9Z,12Z,15Z,18Z)-Tetracosapentaenoyl-CoA + Oxygen  (2E,6Z,9Z,12Z,15Z,18Z)-Tetracosahexaenoyl-CoA + Hydrogen peroxide
      R12356 Propanoyl-CoA + Oxygen  Propenoyl-CoA + Hydrogen peroxide
    1.3.3.7
      R00975 5,6-Dihydrouracil + Oxygen  Uracil + Hydrogen peroxide
    1.3.3.8
      R02880 (S)-Canadine + 2 Oxygen + H+  Berberine + 2 Hydrogen peroxide
      R03722 Isocorypalmine + 2 Oxygen  Columbamine + 2 Hydrogen peroxide
      R04703 Dihydrosanguinarine + Oxygen + H+  Sanguinarine + Hydrogen peroxide
      R08795 Tetrahydropalmatine + 2 Oxygen + H+  Palmatine + 2 Hydrogen peroxide
      R11748 (S)-Tetrahydropapaverine + 2 Oxygen  Papaverine + 2 Hydrogen peroxide
    1.3.3.10
      R05317 L-Tryptophan + Oxygen  alpha,beta-Didehydrotryptophan + Hydrogen peroxide
    1.3.3.11
      R07353 6-(2-Amino-2-carboxyethyl)-7,8-dioxo-1,2,3,4,7,8-hexahydroquinoline-2,4-dicarboxylate + 3 Oxygen  PQQ + 2 Hydrogen peroxide + 2 H2O
    1.3.3.12
      R00643 L-Galactono-1,4-lactone + Oxygen  Ascorbate + Hydrogen peroxide
    1.3.3.13
      R10327 Cyclo(L-leucyl-L-phenylalanyl) + Oxygen  Cyclo[(Z)-alpha,beta-didehydrophenylalanyl-L-leucyl] + Hydrogen peroxide
      R10328 Cyclo[(Z)-alpha,beta-didehydrophenylalanyl-L-leucyl] + Oxygen  Albonoursin + Hydrogen peroxide
      R10329 Cyclo(L-leucyl-L-phenylalanyl) + 2 Oxygen  Albonoursin + 2 Hydrogen peroxide
    1.3.3.14
      R09335 Aclacinomycin A + Oxygen  Aclacinomycin Y + Hydrogen peroxide
    1.3.3.15
      R04178 Coproporphyrinogen III + 3 Oxygen  Coproporphyrin III + 3 Hydrogen peroxide
    1.3.3.17
      R12966 Benzylmalonyl-CoA + Oxygen  (E)-Cinnamoyl-CoA + CO2 + Hydrogen peroxide
    1.3.3.18
      R13634 5-Bromo-L-tryptophan + Oxygen  5-Bromoskatole + Cyanide ion + CO2 + Hydrogen peroxide + H+
  1.3.4 With a disulfide as acceptor
    1.3.4.1
      R10660 Fumarate + Coenzyme M + Coenzyme B  Succinate + Coenzyme M 7-mercaptoheptanoylthreonine-phosphate heterodisulfide
  1.3.5 With a quinone or related compound as acceptor
    1.3.5.1
      R02164 Quinone + Succinate  Hydroquinone + Fumarate
      R13223 Ubiquinone + Succinate  Ubiquinol + Fumarate
    1.3.5.2
      R01868 (S)-Dihydroorotate + Quinone  Orotate + Hydroquinone
    1.3.5.3
      R09489 Protoporphyrinogen IX + 3 Quinone  Protoporphyrin + 3 Hydroquinone
    1.3.5.5
      R09652 15-cis-Phytoene + 2 Plastoquinone  9,15,9'-tricis-zeta-Carotene + 2 Plastoquinol
      R09653 15-cis-Phytoene + Plastoquinone  15,9'-dicis-Phytofluene + Plastoquinol
      R09654 15,9'-dicis-Phytofluene + Plastoquinone  9,15,9'-tricis-zeta-Carotene + Plastoquinol
      R04786 all-trans-Phytoene + Acceptor  all-trans-Phytofluene + Reduced acceptor
      R04787 all-trans-Phytofluene + Acceptor  all-trans-zeta-Carotene + Reduced acceptor
    1.3.5.6
      R07511 9,9'-dicis-zeta-Carotene + 2 Quinone  7,9,7',9'-tetracis-Lycopene + 2 Hydroquinone
      R09656 9,9'-dicis-zeta-Carotene + Quinone  7,9,9'-tricis-Neurosporene + Hydroquinone
      R09658 7,9,9'-tricis-Neurosporene + Quinone  7,9,7',9'-tetracis-Lycopene + Hydroquinone
      R04798 all-trans-zeta-Carotene + Reduced acceptor + Oxygen  all-trans-Neurosporene + 2 H2O + Acceptor
      R04800 all-trans-Neurosporene + Reduced acceptor + Oxygen  Lycopene + Acceptor + 2 H2O
  1.3.7 With an iron-sulfur protein as acceptor
    1.3.7.1
      R03164 6-Hydroxynicotinate + Reduced ferredoxin  6-Oxo-1,4,5,6-tetrahydronicotinate + Oxidized ferredoxin
    1.3.7.2
      R05818 Biliverdin + Reduced ferredoxin  15,16-Dihydrobiliverdin + Oxidized ferredoxin
    1.3.7.3
      R05819 15,16-Dihydrobiliverdin + Reduced ferredoxin  (3Z)-Phycoerythrobilin + Oxidized ferredoxin
    1.3.7.4
      R03678 (3Z)-Phytochromobilin + 2 Oxidized ferredoxin  Biliverdin + 2 Reduced ferredoxin
    1.3.7.5
      R05817 Biliverdin + 4 Reduced ferredoxin  (3Z)-Phycocyanobilin + 4 Oxidized ferredoxin
    1.3.7.6
      R09491 (3Z)-Phycoerythrobilin + 2 Oxidized ferredoxin  Biliverdin + 2 Reduced ferredoxin
    1.3.7.7
      R06282 Chlorophyllide + Oxidized ferredoxin + 2 ADP + 2 Orthophosphate  Protochlorophyllide + Reduced ferredoxin + 2 ATP + 2 H2O
    1.3.7.8
      R02451 Benzoyl-CoA + Reduced ferredoxin + 2 ATP + 2 H2O  Cyclohexa-1,5-diene-1-carbonyl-CoA + Oxidized ferredoxin + 2 Orthophosphate + 2 ADP
      R00283 Acceptor + Ammonia + H2O + 2 Orthophosphate + 2 ADP  Hydroxylamine + Reduced acceptor + 2 ATP + 2 H2O
    1.3.7.11
      R10331 2,3-Bis-(O-phytanyl)-sn-glycerol 1-phosphate + Acceptor  2,3-Bis-(O-geranylgeranyl)-sn-glycerol 1-phosphate + Reduced acceptor
    1.3.7.12
      R09032 Primary fluorescent chlorophyll catabolite + 2 Oxidized ferredoxin  Red chlorophyll catabolite + 2 Reduced ferredoxin + 2 H+
    1.3.7.13
      R11519 Protochlorophyllide + 2 Oxidized ferredoxin  Divinylprotochlorophyllide + 2 Reduced ferredoxin + 2 H+
    1.3.7.14
      R11531 Bacteriochlorophyllide g + 2 Oxidized ferredoxin + ADP + Orthophosphate  Divinyl chlorophyllide a + 2 Reduced ferredoxin + ATP + H2O + 2 H+
    1.3.7.15
      R09053 Chlorophyllide + 2 Reduced ferredoxin + ATP + H2O + 2 H+  3-Vinylbacteriochlorophyllide a + 2 Oxidized ferredoxin + ADP + Orthophosphate
      R09060 3-Hydroxyethylchlorophyllide a + 2 Reduced ferredoxin + ATP + H2O + 2 H+  3-Hydroxyethylbacteriochlorophyllide a + 2 Oxidized ferredoxin + ADP + Orthophosphate
  1.3.8 With a flavin as acceptor
    1.3.8.1
      R01178 Short-chain acyl-CoA + Electron-transferring flavoprotein  Short-chain trans-2,3-dehydroacyl-CoA + Reduced electron-transferring flavoprotein
      R01175 Butanoyl-CoA + FAD  FADH2 + Crotonoyl-CoA
      R02661 2-Methylpropanoyl-CoA + Acceptor  2-Methylprop-2-enoyl-CoA + Reduced acceptor
      R03172 (S)-2-Methylbutanoyl-CoA + Acceptor  2-Methylbut-2-enoyl-CoA + Reduced acceptor
      R04432 Electron-transferring flavoprotein + Propanoyl-CoA  Reduced electron-transferring flavoprotein + Propenoyl-CoA
      R04751 Hexanoyl-CoA + FAD  trans-Hex-2-enoyl-CoA + FADH2
    1.3.8.2
      R09690 4,4'-Diapophytoene + 4 FAD  4,4'-Diapolycopene + 4 FADH2
      R09719 4,4'-Diapophytoene + FAD  4,4'-Diapophytofluene + FADH2
      R09744 4,4'-Diapophytofluene + FAD  4,4'-Diapo-zeta-carotene + FADH2
      R09745 4,4'-Diapo-zeta-carotene + FAD  4,4'-Diaponeurosporene + FADH2
      R09746 4,4'-Diaponeurosporene + FAD  4,4'-Diapolycopene + FADH2
      R07653 4,4'-Diapophytoene + 3 FAD  4,4'-Diaponeurosporene + 3 FADH2
    1.3.8.3
      R05584 Benzylsuccinyl-CoA + 2 Electron-transferring flavoprotein  E-Phenylitaconyl-CoA + 2 Reduced electron-transferring flavoprotein
    1.3.8.4
      R04096 3-Methylbutanoyl-CoA + Electron-transferring flavoprotein  3-Methylcrotonyl-CoA + Reduced electron-transferring flavoprotein
      R04095 3-Methylbutanoyl-CoA + FAD  3-Methylcrotonyl-CoA + FADH2
    1.3.8.5
      R03169 2-Methylbutanoyl-CoA + Electron-transferring flavoprotein  2-Methylbut-2-enoyl-CoA + Reduced electron-transferring flavoprotein + H+
      R02661 2-Methylpropanoyl-CoA + Acceptor  2-Methylprop-2-enoyl-CoA + Reduced acceptor
      R03172 (S)-2-Methylbutanoyl-CoA + Acceptor  2-Methylbut-2-enoyl-CoA + Reduced acceptor
      R04751 Hexanoyl-CoA + FAD  trans-Hex-2-enoyl-CoA + FADH2
    1.3.8.6
      R02488 Glutaryl-CoA + Electron-transferring flavoprotein  Crotonoyl-CoA + Reduced electron-transferring flavoprotein + CO2
      R03028 Glutaconyl-1-CoA  Crotonoyl-CoA + CO2
      R10074 Glutaryl-CoA + Electron-transferring flavoprotein  Glutaconyl-1-CoA + Reduced electron-transferring flavoprotein
      R02487 Glutaryl-CoA + FAD  FADH2 + Crotonoyl-CoA + CO2
    1.3.8.7
      R00392 Acyl-CoA + Electron-transferring flavoprotein  2,3-Dehydroacyl-CoA + Reduced electron-transferring flavoprotein
      R01175 Butanoyl-CoA + FAD  FADH2 + Crotonoyl-CoA
      R01279 Palmitoyl-CoA + FAD  trans-Hexadec-2-enoyl-CoA + FADH2
      R02661 2-Methylpropanoyl-CoA + Acceptor  2-Methylprop-2-enoyl-CoA + Reduced acceptor
      R03172 (S)-2-Methylbutanoyl-CoA + Acceptor  2-Methylbut-2-enoyl-CoA + Reduced acceptor
      R03777 Octanoyl-CoA + FAD  trans-Oct-2-enoyl-CoA + FADH2
      R03857 Lauroyl-CoA + FAD  2-trans-Dodecenoyl-CoA + FADH2
      R03990 Tetradecanoyl-CoA + FAD  trans-Tetradec-2-enoyl-CoA + FADH2
      R04095 3-Methylbutanoyl-CoA + FAD  3-Methylcrotonyl-CoA + FADH2
      R04751 Hexanoyl-CoA + FAD  trans-Hex-2-enoyl-CoA + FADH2
      R04754 Decanoyl-CoA + FAD  trans-Dec-2-enoyl-CoA + FADH2
    1.3.8.8
      R00392 Acyl-CoA + Electron-transferring flavoprotein  2,3-Dehydroacyl-CoA + Reduced electron-transferring flavoprotein
      R01279 Palmitoyl-CoA + FAD  trans-Hexadec-2-enoyl-CoA + FADH2
      R03777 Octanoyl-CoA + FAD  trans-Oct-2-enoyl-CoA + FADH2
      R03857 Lauroyl-CoA + FAD  2-trans-Dodecenoyl-CoA + FADH2
      R03990 Tetradecanoyl-CoA + FAD  trans-Tetradec-2-enoyl-CoA + FADH2
      R04751 Hexanoyl-CoA + FAD  trans-Hex-2-enoyl-CoA + FADH2
      R04754 Decanoyl-CoA + FAD  trans-Dec-2-enoyl-CoA + FADH2
    1.3.8.9
      R01279 Palmitoyl-CoA + FAD  trans-Hexadec-2-enoyl-CoA + FADH2
      R03990 Tetradecanoyl-CoA + FAD  trans-Tetradec-2-enoyl-CoA + FADH2
    1.3.8.10
      R09252 Cyclohex-1-ene-1-carbonyl-CoA + Electron-transferring flavoprotein  Cyclohexa-1,5-diene-1-carbonyl-CoA + Reduced electron-transferring flavoprotein
    1.3.8.11
      R10601 Cyclohexane-1-carbonyl-CoA + Electron-transferring flavoprotein  Cyclohex-1-ene-1-carbonyl-CoA + Reduced electron-transferring flavoprotein
    1.3.8.12
      R09293 (2S)-Methylsuccinyl-CoA + Electron-transferring flavoprotein  2-Methylfumaryl-CoA + Reduced electron-transferring flavoprotein
    1.3.8.13
      R11600 4-Trimethylammoniobutanoyl-CoA + Electron-transferring flavoprotein  (E)-4-(Trimethylammonio)but-2-enoyl-CoA + Reduced electron-transferring flavoprotein
    1.3.8.14
      R06747 L-Prolyl-[pcp] + 2 Electron-transferring flavoprotein  Pyrrole-2-carbonyl-[pcp] + 2 Reduced electron-transferring flavoprotein
    1.3.8.15
      R12534 Phloretate + Electron-transferring flavoprotein  4-Coumarate + Reduced electron-transferring flavoprotein
      R12535 Phenylpropanoate + Electron-transferring flavoprotein  trans-Cinnamate + Reduced electron-transferring flavoprotein
      R12536 3-(1H-Indol-3-yl)propanoate + Electron-transferring flavoprotein  3-Indoleacrylate + Reduced electron-transferring flavoprotein
    1.3.8.16
      R09559 2-Amino-2-deoxyisochorismate + FMN  3-(1-Carboxyvinyloxy)anthranilate + Reduced FMN
    1.3.8.17
      R12720 Coenzyme F420-0 + FMN  Dehydro coenzyme F420-0 + Reduced FMN
  1.3.98 With other, known, physiological acceptors
    1.3.98.1
      R01867 (S)-Dihydroorotate + Fumarate  Orotate + Succinate
    1.3.98.3
      R06895 Coproporphyrinogen III + 2 S-Adenosyl-L-methionine  Protoporphyrinogen IX + 2 CO2 + 2 L-Methionine + 2 5'-Deoxyadenosine
    1.3.98.4
      R05459 Tetracycline + Coenzyme F420  5a,11a-Dehydrotetracycline + Reduced coenzyme F420
      R09192 Oxytetracycline + Coenzyme F420  5a,11a-Dehydrooxytetracycline + Reduced coenzyme F420
    1.3.98.5
      R11522 Fe-coproporphyrin III + 2 Hydrogen peroxide  Heme + 2 CO2 + 4 H2O
      R12454 Fe-coproporphyrin III + Hydrogen peroxide  Harderoheme III + CO2 + 2 H2O
      R12455 Harderoheme III + Hydrogen peroxide  Heme + CO2 + 2 H2O
    1.3.98.6
      R12002 Fe-coproporphyrin III + 2 S-Adenosyl-L-methionine  Heme + 2 CO2 + 2 5'-Deoxyadenosine + 2 L-Methionine
    1.3.98.7
      R12724 C-Terminal [mycofactocin precursor peptide]-glycyl-L-valyl-L-tyrosine + S-Adenosyl-L-methionine  C-Terminal [mycofactocin precursor peptide]-glycyl-L-valyl-4-[2-aminoethenyl]phenol + CO2 + 5'-Deoxyadenosine + L-Methionine
    1.3.98.-
      R12481 Bilirubin + Oxidised coenzyme F420-(gamma-Glu)n  Biliverdin + Reduced coenzyme F420-(gamma-Glu)n
  1.3.99 With unknown physiological acceptors
    1.3.99.4
      R03748 3-Oxosteroid + Acceptor  3-Oxo-Delta1-steroid + Reduced acceptor
      R09884 Androstenedione + Acceptor  Androsta-1,4-diene-3,17-dione + Reduced acceptor
    1.3.99.5
      R02643 3-Oxo-5alpha-steroid + Acceptor  3-Oxo-Delta4-steroid + Reduced acceptor
      R01834 5alpha-Androstane-3,17-dione + Acceptor  Androstenedione + Reduced acceptor
      R04827 4-Cholesten-7alpha,12alpha-diol-3-one + Reduced acceptor  7alpha,12alpha-Dihydroxy-5alpha-cholestan-3-one + Acceptor
    1.3.99.6
      R02642 3-Oxo-5beta-steroid + Acceptor  3-Oxo-Delta4-steroid + Reduced acceptor
      R02215 5beta-Pregnane-3,20-dione + Acceptor  Progesterone + Reduced acceptor
      R02219 Progesterone + NADPH + H+  5beta-Pregnane-3,20-dione + NADP+
    1.3.99.8
      R02987 2-Furoyl-CoA + Acceptor + H2O  S-(5-Hydroxy-2-furoyl)-CoA + Reduced acceptor
    1.3.99.14
      R02234 Cyclohexanone + Acceptor  Cyclohex-2-enone + Reduced acceptor
    1.3.99.16
      R05151 Isoquinoline + Acceptor + H2O  Isocarbostyril + Reduced acceptor
    1.3.99.17
      R05152 Quinoline + Acceptor + H2O  2(1H)-Quinolinone + Reduced acceptor
    1.3.99.18
      R03687 2-Quinolinecarboxylic acid + Acceptor + H2O  4-Hydroxy-2-quinolinecarboxylic acid + Reduced acceptor
    1.3.99.19
      R05183 4-Quinolinecarboxylic acid + Acceptor + H2O  2-Oxo-1,2-dihydroquinoline-4-carboxylate + Reduced acceptor
    1.3.99.23
      R07163 all-trans-13,14-Dihydroretinol + Acceptor  Retinol + Reduced acceptor
    1.3.99.25
      R06372 (+)-(S)-Carvone + Reduced acceptor  (1R,4S)-Iso-dihydrocarvone + Acceptor
      R06373 (-)-Carvone + Reduced acceptor  (1R,4R)-Dihydrocarvone + Acceptor
    1.3.99.26
      R04798 all-trans-zeta-Carotene + Reduced acceptor + Oxygen  all-trans-Neurosporene + 2 H2O + Acceptor
      R04800 all-trans-Neurosporene + Reduced acceptor + Oxygen  Lycopene + Acceptor + 2 H2O
      R09659 all-trans-zeta-Carotene + 2 Acceptor  Lycopene + 2 Reduced acceptor
    1.3.99.27
      R07520 1-Hydroxy-1,2-dihydrolycopene + Acceptor  3,4-Dehydrorhodopin + Reduced acceptor
      R07523 Rhodovibrin  Hydroxyspirilloxanthin
      R07534 Chloroxanthin  Demethylspheroidene
    1.3.99.28
      R04787 all-trans-Phytofluene + Acceptor  all-trans-zeta-Carotene + Reduced acceptor
      R04798 all-trans-zeta-Carotene + Reduced acceptor + Oxygen  all-trans-Neurosporene + 2 H2O + Acceptor
      R09691 15-cis-Phytoene + 3 Acceptor  all-trans-Neurosporene + 3 Reduced acceptor
      R09692 15-cis-Phytoene + Acceptor  all-trans-Phytofluene + Reduced acceptor
    1.3.99.29
      R04787 all-trans-Phytofluene + Acceptor  all-trans-zeta-Carotene + Reduced acceptor
      R09692 15-cis-Phytoene + Acceptor  all-trans-Phytofluene + Reduced acceptor
      R09693 15-cis-Phytoene + 2 Acceptor  all-trans-zeta-Carotene + 2 Reduced acceptor
    1.3.99.30
      R04787 all-trans-Phytofluene + Acceptor  all-trans-zeta-Carotene + Reduced acceptor
      R04798 all-trans-zeta-Carotene + Reduced acceptor + Oxygen  all-trans-Neurosporene + 2 H2O + Acceptor
      R04800 all-trans-Neurosporene + Reduced acceptor + Oxygen  Lycopene + Acceptor + 2 H2O
      R07518 Lycopene + Reduced acceptor + Oxygen  3,4-Dehydrolycopene + Acceptor + H2O
      R09692 15-cis-Phytoene + Acceptor  all-trans-Phytofluene + Reduced acceptor
      R09703 15-cis-Phytoene + 5 Acceptor  3,4-Dehydrolycopene + 5 Reduced acceptor
    1.3.99.31
      R04787 all-trans-Phytofluene + Acceptor  all-trans-zeta-Carotene + Reduced acceptor
      R04798 all-trans-zeta-Carotene + Reduced acceptor + Oxygen  all-trans-Neurosporene + 2 H2O + Acceptor
      R04800 all-trans-Neurosporene + Reduced acceptor + Oxygen  Lycopene + Acceptor + 2 H2O
      R09692 15-cis-Phytoene + Acceptor  all-trans-Phytofluene + Reduced acceptor
      R09716 15-cis-Phytoene + 4 Acceptor  Lycopene + 4 Reduced acceptor
    1.3.99.32
      R05579 Glutaryl-CoA + Acceptor  Glutaconyl-1-CoA + Reduced acceptor
    1.3.99.33
      R10330 Dihydrourocanate + Acceptor  Urocanate + Reduced acceptor
    1.3.99.37
      R12708 Dihydroisopentenyldehydrorhodopin + Acceptor  Isopentenyldehydrorhodopin + Reduced acceptor
      R12709 Dihydrobisanhydrobacterioruberin + Acceptor  Bisanhydrobacterioruberin + Reduced acceptor
    1.3.99.38
      R11654 Menaquinone-9 + Reduced acceptor  beta-Dihydromenaquinone-9 + Acceptor
    1.3.99.39
      R12115 Carotenoid beta-end group + 2 Acceptor  Carotenoid phi-end group + 2 Reduced acceptor
      R07541 gamma-Carotene + 2 Acceptor  Chlorobactene + 2 Reduced acceptor
      R07560 beta-Carotene + 4 Acceptor  Isorenieratene + 4 Reduced acceptor
      R07857 beta-Carotene + 2 Acceptor  beta-Isorenieratene + 2 Reduced acceptor
      R07858 beta-Isorenieratene + 2 Acceptor  Isorenieratene + 2 Reduced acceptor
    1.3.99.40
      R12116 Carotenoid beta-end group + 2 Acceptor  Carotenoid chi-end group + 2 Reduced acceptor
      R07849 Thiothece-474 + 2 Acceptor  Okenone + 2 Reduced acceptor
    1.3.99.41
      R11130 3-(Methylthio)propanoyl-CoA + Acceptor  3-(Methylthio)acryloyl-CoA + Reduced acceptor
    1.3.99.-
      R00412 Succinate + Acceptor  Fumarate + Reduced acceptor
      R01175 Butanoyl-CoA + FAD  FADH2 + Crotonoyl-CoA
      R01279 Palmitoyl-CoA + FAD  trans-Hexadec-2-enoyl-CoA + FADH2
      R02661 2-Methylpropanoyl-CoA + Acceptor  2-Methylprop-2-enoyl-CoA + Reduced acceptor
      R02979 Sphinganine + FAD  FADH2 + Sphingosine
      R03777 Octanoyl-CoA + FAD  trans-Oct-2-enoyl-CoA + FADH2
      R03857 Lauroyl-CoA + FAD  2-trans-Dodecenoyl-CoA + FADH2
      R03990 Tetradecanoyl-CoA + FAD  trans-Tetradec-2-enoyl-CoA + FADH2
      R04547 3alpha,7alpha-Dihydroxy-5beta-cholestanoyl-CoA + FAD  (24E)-3alpha,7alpha-Dihydroxy-5beta-cholest-24-enoyl-CoA + FADH2
      R04592 3alpha,7alpha,12alpha-Trihydroxy-5beta-cholestanoyl-CoA + FAD  (24E)-3alpha,7alpha,12alpha-Trihydroxy-5beta-cholest-24-enoyl-CoA + FADH2
      R04751 Hexanoyl-CoA + FAD  trans-Hex-2-enoyl-CoA + FADH2
      R04754 Decanoyl-CoA + FAD  trans-Dec-2-enoyl-CoA + FADH2
      R06905 Naphthyl-2-methyl-succinyl-CoA  Naphthyl-2-methylene-succinyl-CoA + 2 H+
      R06943 Adipyl-CoA + FAD  5-Carboxy-2-pentenoyl-CoA + FADH2
      R08089 Citronellyl-CoA + Acceptor  Geranoyl-CoA + Reduced acceptor
      R08092 5-Methylhex-4-enoyl-CoA + FAD  (2E)-5-Methylhexa-2,4-dienoyl-CoA + FADH2
      R12605 Protoporphyrinogen IX + 3 Acceptor  Protoporphyrin + 3 Reduced acceptor
      R13463 (25S)-3-Oxocholest-4-en-26-oyl-CoA + Acceptor  3-Oxocholest-4,24-dien-26-oyl-CoA + Reduced acceptor
      R13468 3-Oxochol-4-en-24-oyl-CoA + Acceptor  3-Oxochol-4,22-dien-24-oyl-CoA + Reduced acceptor
      R13472 3-Oxopregnene-20-carboxyl-CoA + Acceptor  3-Oxo-4,17-pregnadiene-20-carboxyl-CoA + Reduced acceptor
      R13476 3-[(3aS,4S,5R,7aS)-5-Hydroxy-7a-methyl-1-oxooctahydro-1H-inden-4-yl]propanoyl-CoA + Acceptor  (2E)-3-[(3aS,4S,5R,7aS)-5-Hydroxy-7a-methyl-1-oxooctahydro-1H-inden-4-yl]prop-2-enoyl-CoA + Reduced acceptor
      R13484 7-Carboxy-4-methyl-5-oxoheptanoyl-CoA + Acceptor  (2E)-7-Carboxy-4-methyl-5-oxohept-2-enoyl-CoA + Reduced acceptor
  1.3.- Acting on the CH-CH group of donors
    1.3.-.-
      R05398 1-Chloro-2,2-bis(4'-chlorophenyl)ethylene + 2 H+ + 2 e-  1-Chloro-2,2-bis(4'-chlorophenyl)ethane
      R05619 Cyclohexane-1-carbonyl-CoA + Acceptor  Cyclohex-1-ene-1-carbonyl-CoA + Reduced acceptor
      R06886 4,4'-Dihydroxy-alpha-methylstilbene + Oxygen  4-Hydroxybenzaldehyde + 4'-Hydroxyacetophenone
      R07800 1-Hydro-1,1a-dihydroxy-9-fluorenone + H2O  2,3-Dihydroxy-2'-carboxybiphenyl + 2 H+
      R08485 Harmaline  Harmine
      R09166 cis-3,4-Phenanthrenedihydrodiol-4-carboxylate  Phenanthrene-3,4-diol + CO2
      R09205 Benzo[a]pyrene-cis-4,5-dihydrodiol  4,5-Dihydroxybenzo[a]pyrene
      R09212 Benzo[a]pyrene-trans-11,12-dihydrodiol  11,12-Dihydroxybenzo[a]pyrene
      R09216 Benzo[a]pyrene-cis-11,12-dihydrodiol  11,12-Dihydroxybenzo[a]pyrene
      R10961 Benzoyl-CoA + Reduced acceptor  Cyclohexa-1,5-diene-1-carbonyl-CoA + Acceptor
      R13556 Acrylic acid  Propanoate
1.4 Acting on the CH-NH2 group of donors
  1.4.1 With NAD+ or NADP+ as acceptor
    1.4.1.1
      R00396 L-Alanine + NAD+ + H2O  Pyruvate + Ammonia + NADH + H+
      R00145 alpha-Amino acid + H2O + NAD+  2-Oxo acid + Ammonia + NADH + H+
      R00146 alpha-Amino acid + H2O + NADP+  2-Oxo acid + Ammonia + NADPH + H+
      R00365 Glycine + H2O + NAD+  Glyoxylate + Ammonia + NADH + H+
    1.4.1.2
      R00243 L-Glutamate + NAD+ + H2O  2-Oxoglutarate + Ammonia + NADH + H+
      R00145 alpha-Amino acid + H2O + NAD+  2-Oxo acid + Ammonia + NADH + H+
      R00146 alpha-Amino acid + H2O + NADP+  2-Oxo acid + Ammonia + NADPH + H+
    1.4.1.3
      R00243 L-Glutamate + NAD+ + H2O  2-Oxoglutarate + Ammonia + NADH + H+
      R00248 L-Glutamate + NADP+ + H2O  2-Oxoglutarate + Ammonia + NADPH + H+
      R00145 alpha-Amino acid + H2O + NAD+  2-Oxo acid + Ammonia + NADH + H+
      R00146 alpha-Amino acid + H2O + NADP+  2-Oxo acid + Ammonia + NADPH + H+
    1.4.1.4
      R00248 L-Glutamate + NADP+ + H2O  2-Oxoglutarate + Ammonia + NADPH + H+
      R00145 alpha-Amino acid + H2O + NAD+  2-Oxo acid + Ammonia + NADH + H+
      R00146 alpha-Amino acid + H2O + NADP+  2-Oxo acid + Ammonia + NADPH + H+
    1.4.1.5
      R01258 L-Amino acid + NAD+ + H2O  2-Oxo acid + Ammonia + NADH + H+
      R00145 alpha-Amino acid + H2O + NAD+  2-Oxo acid + Ammonia + NADH + H+
      R00146 alpha-Amino acid + H2O + NADP+  2-Oxo acid + Ammonia + NADPH + H+
    1.4.1.7
      R00581 L-Serine + NAD+ + H2O  Hydroxypyruvate + Ammonia + NADH + H+
      R00145 alpha-Amino acid + H2O + NAD+  2-Oxo acid + Ammonia + NADH + H+
      R00146 alpha-Amino acid + H2O + NADP+  2-Oxo acid + Ammonia + NADPH + H+
    1.4.1.8
      R01212 L-Valine + NADP+ + H2O  3-Methyl-2-oxobutanoic acid + Ammonia + NADPH + H+
      R00145 alpha-Amino acid + H2O + NAD+  2-Oxo acid + Ammonia + NADH + H+
      R00146 alpha-Amino acid + H2O + NADP+  2-Oxo acid + Ammonia + NADPH + H+
    1.4.1.9
      R01088 L-Leucine + H2O + NAD+  4-Methyl-2-oxopentanoate + Ammonia + NADH + H+
      R00145 alpha-Amino acid + H2O + NAD+  2-Oxo acid + Ammonia + NADH + H+
      R00146 alpha-Amino acid + H2O + NADP+  2-Oxo acid + Ammonia + NADPH + H+
      R01434 L-Valine + H2O + NAD+  3-Methyl-2-oxobutanoic acid + Ammonia + NADH + H+
      R02196 L-Isoleucine + NAD+ + H2O  (S)-3-Methyl-2-oxopentanoic acid + Ammonia + NADH + H+
    1.4.1.10
      R00365 Glycine + H2O + NAD+  Glyoxylate + Ammonia + NADH + H+
      R00145 alpha-Amino acid + H2O + NAD+  2-Oxo acid + Ammonia + NADH + H+
      R00146 alpha-Amino acid + H2O + NADP+  2-Oxo acid + Ammonia + NADPH + H+
    1.4.1.11
      R03349 (3S,5S)-3,5-Diaminohexanoate + H2O + NAD+  (S)-5-Amino-3-oxohexanoic acid + Ammonia + NADH + H+
    1.4.1.12
      R04200 (2R,4S)-2,4-Diaminopentanoate + H2O + NAD+  2-Amino-4-oxopentanoic acid + Ammonia + NADH + H+
      R04201 (2R,4S)-2,4-Diaminopentanoate + NADP+ + H2O  2-Amino-4-oxopentanoic acid + NADPH + Ammonia + H+
      R00145 alpha-Amino acid + H2O + NAD+  2-Oxo acid + Ammonia + NADH + H+
      R00146 alpha-Amino acid + H2O + NADP+  2-Oxo acid + Ammonia + NADPH + H+
      R02825 5-Aminopentanoate  D-Proline
      R04687 (2R,5S)-2,5-Diaminohexanoate + H2O + NAD+  2-Amino-5-oxohexanoate + Ammonia + NADH + H+
      R04688 (2R,5S)-2,5-Diaminohexanoate + H2O + NADP+  2-Amino-5-oxohexanoate + Ammonia + NADPH + H+
    1.4.1.13
      R00114 2 L-Glutamate + NADP+  L-Glutamine + 2-Oxoglutarate + NADPH + H+
      R00248 L-Glutamate + NADP+ + H2O  2-Oxoglutarate + Ammonia + NADPH + H+

This hierarchy is Enzymatic Reactions.
KEGG BRITE hierarchy br08201
